A compound

Properties:
- Formula: C12H19N2O2. CH3SO4
- Exact mass: 334.1199
- Mol weight: 334.39

This compound is Neostigmine methylsulfate.
KEGG compound C08200

Comment:
- Same as: D00998

Cross-references:
- CAS: 51-60-5
- PubChem: 10399
- ChEBI: 7516
